BAG (Bcl-2 Associated athanoGene)
Signalling relations curated in SPIKE. Organism: Homo sapiens.

- Family with members: BAG1, BAG3, BAG6, BAG2, BAG5, BAG4